Reaction: D-Citramalate <-> H2O + 2-Methylmaleate (SABIO-RK)
Pathways: 2-Oxocarboxylic acid metabolism; Biosynthesis of amino acids; C5-branched dibasic acid metabolism; Metabolic pathways; Valine, leucine and isoleucine biosynthesis
KEGG Reaction: R03896
MetaNetX Reaction: MNXR148445
Rhea Reaction: 22333
MetaCyc Reaction: R-2-METHYLMALATE-DEHYDRATASE-RXN

Methanocaldococcus jannaschii: (R)-2-methylmalate dehydratase (EC 4.2.1.35), leuD (Q58673), leuC (P81291), leuC (P81291). Source: Enzymology and evolution of the pyruvate pathway to 2-oxobutyrate in Methanocaldococcus jannaschii (PMID 17449626).
  - H2O + 2-Methylmaleate => D-Citramalate; rate law Michaelis-Menten; recombinant; pH 7.5, 60 °C; Vmax 0.00025 ± 1.5e-05 mol s^-1 g^-1, kcat/Km(2-Methylmaleate) 3.5e+05 M^-1 s^-1, concentration(unknown compound) 0.0025 mg/ml, Km(2-Methylmaleate) 4e-05 ± 1e-05 M, kcat 14 ± 1 s^-1
  - D-Citramalate => 2-Methylmaleate + H2O; rate law Michaelis-Menten; recombinant; pH 7.5, 60 °C; kcat 1.6 ± 0.1 s^-1, kcat/Km(D-Citramalate) 2000 M^-1 s^-1, Km(D-Citramalate) 0.00081 ± 8e-05 M, concentration(unknown compound) 0.0025 to 0.01 mg/ml, Vmax 2.5e-05 ± 8.333e-07 mol s^-1 g^-1
Methanocaldococcus jannaschii: (R)-2-methylmalate dehydratase (EC 4.2.1.35), leuD (Q58673), leuC (P81291), leuD (Q58673). Source: Enzymology and evolution of the pyruvate pathway to 2-oxobutyrate in Methanocaldococcus jannaschii (PMID 17449626).
  - 2-Methylmaleate + H2O => D-Citramalate; rate law Michaelis-Menten; recombinant; pH 7.5, 60 °C; Vmax 0.0002167 ± 1.167e-05 mol s^-1 g^-1, Km(2-Methylmaleate) 8e-05 ± 2e-05 M, kcat/Km(2-Methylmaleate) 2e+05 M^-1 s^-1, kcat 16 ± 1 s^-1, concentration(unknown compound) 0.0025 to 0.01 mg/ml